4-hydroxybenzyl alcohol
Sus scrofa, Comparative Toxicogenomics Database, MeSH C018966

4-hydroxybenzyl alcohol results in decreased activity of protein:
- PNLIP (PMID 30273962)
